Overexpression of (P)RR in SHR and Renin-Induced HepG2 Cells Leads to Spontaneous Hypertension Combined with Metabolic Dysfunction-Associated Fatty Liver Disease
Overexpression of (P)RR in SHR and Renin-Induced HepG2 Cells Leads to Spontaneous Hypertension Combined with Metabolic Dysfunction-Associated Fatty Liver Disease. Chen Gao, et al. Int J Mol Sci. 2025 Jul;26(13). PMC12250376, F9

The (P)RR/ERK/PPARγ pathway plays an important role in the progression of spontaneous hypertension combined with MAFLD

Automatic matches of the figure's words to Homo sapiens gene names (unchecked): CD36, FASN, TG
